# 6-phospho-D-gluconate:NADP+ 2-oxidoreductase
KEGG reaction R02034

[Equation]
6-Phospho-D-gluconate + NADP+ <=> 6-Phospho-2-dehydro-D-gluconate + NADPH + H+

[Compounds]
  NADPH (C00005, C21H30N7O17P3)
  NADP+ (C00006, C21H29N7O17P3)
  H+ (C00080, H)
  6-Phospho-D-gluconate (C00345, C6H13O10P)
  6-Phospho-2-dehydro-D-gluconate (C01218, C6H11O10P)

[Substrate-product pairs]
  NADPH / NADP+ (RC00001)
  6-Phospho-D-gluconate / 6-Phospho-2-dehydro-D-gluconate (RC00084)

[Pathways]
  Pentose phosphate pathway (map00030)
  Glutathione metabolism (map00480)
  Metabolic pathways (map01100)
  Microbial metabolism in diverse environments (map01120)

[Enzymes]
  phosphogluconate 2-dehydrogenase (EC 1.1.1.43)

[Orthologs]
  phosphogluconate 2-dehydrogenase (K00032)

[Comment]
  NAD+ (see R02032)

[Cross-references]
  RHEA: 16820
